Relations of Homo sapiens HSD17B10 in Comparative Toxicogenomics Database, through Pathway Commons
Gene-to-gene relations here were derived automatically, often by joining two papers through a shared chemical. They need not mean that one gene acts on the other.

HSD17B10 has its expression controlled by FGF2 [PMID 37664457].
HSD17B10 has its state changed by ADCYAP1 [PMID 19926922, 25526675]; ADCYAP1R1 [PMID 19926922, 25526675]; ADIPOQ [PMID 19081562, 25526675, 27156127]; AKR1C2 [PMID 11158055, 17170221, 25526675]; AKR1C3 [PMID 19010312, 20036328, 25463305, 25526675, 27156127]; AKR1C4 [PMID 11158055, 21570127, 25526675]; BMP15 [PMID 22366471, 27156127]; BMP2 [PMID 20639315, 23313114, 25526675, 27156127]; CGA [PMID 19501113, 20378682, 20926582, 22451503, 25526675, 27156127]; CGB3 [PMID 8263139, 16085667, 18191855, 18832102, 19368227, 19541795 and 14 more]; CGB5 [PMID 8263139, 16085667, 18191855, 18832102, 19368227, 19541795 and 14 more]; CGB8 [PMID 8263139, 16085667, 18191855, 18832102, 19368227, 19541795 and 14 more]; COMT [PMID 15288375, 27156127]; CRH [PMID 17170093, 25526675]; CX3CL1 [PMID 18292196, 25526675]; CYP11A1 [PMID 11502818, 15819722, 25526675]; CYP19A1 [PMID 9435150, 16024248, 16030167, 16054388, 16569475, 21259292 and 4 more]; CYP1A1 [PMID 27156127, 31374317]; CYP2C19 [PMID 9714305, 27156127]; ESR1 [PMID 16061840, 27156127]; ESRRA [PMID 20351196, 27156127]; F2 [PMID 22207716, 25526675]; F2R [PMID 22207716, 25526675]; F2RL3 [PMID 22207716, 25526675]; FGF8 [PMID 27156127].
HSD17B10 has its state changed by FGF9 [PMID 22798350, 22872763, 25526675, 27156127]; FSHB [PMID 8263139, 17028438, 17099214, 17656051, 18325989, 18511507 and 24 more]; GDF9 [PMID 22366471, 27156127]; GNRH1 [PMID 19261682, 25526675]; GSTA1 [PMID 23650189, 25526675]; GSTA3 [PMID 18426392, 23650189, 25526675]; HSD17B1 [PMID 16054388, 18855374, 27156127]; HSD17B12 [PMID 16166196, 17280614, 17641292, 27156127]; HSD17B2 [PMID 16054388, 27156127]; HSD17B4 [PMID 16054388, 27156127]; HSD17B7 [PMID 16054388, 27156127]; HSD3B1 [PMID 16054388, 25526675]; IGF1 [PMID 17656051, 19081562, 21239528, 21315524, 21885231, 22798350 and 5 more]; IGF2 [PMID 24055520, 27156127]; LEP [PMID 19849856, 25526675]; LEPR [PMID 19849856, 25526675]; LHB [PMID 8263139, 16740971, 17154301, 19394185, 19617652, 19926922 and 10 more]; NAMPT [PMID 23315983, 25526675, 27156127]; NOG [PMID 20639315, 25526675]; NR5A1 [PMID 20045459, 25526675]; OGA; PAEP [PMID 15852231, 25526675]; PAPPA [PMID 20130263, 25526675]; POMC [PMID 19489000, 21332028, 25526675]; PRL [PMID 2943108, 12650681, 25526675, 27156127].
HSD17B10 has its state changed by RAD50 [PMID 21520325, 25526675]; SMAD2 [PMID 25526675]; SMAD3 [PMID 25526675]; SRD5A1 [PMID 12957225, 25463305, 25526675]; SULT1E1 [PMID 27156127]; TGFB1 [PMID 18511507, 18635743, 25526675, 27156127]; TNF [PMID 16030167, 16891052, 19092986, 25526675, 27156127]; VIP [PMID 19926922, 25526675].
HSD17B10 is affected by (5alpha)-cholestan-3beta-ol; 17beta-estradiol [PMID 27156127]; 2,2',4,4'-Tetrabromodiphenyl ether [PMID 31675489]; 2,4-dibromophenyl 2,4,6-tribromophenyl ether [PMID 31675489]; 20-hydroxycholesterol; 3,3',5,5'-tetrabromobisphenol A [PMID 31675489]; 3alpha-hydroxy-5beta-pregnan-20-one; 4,4'-sulfonyldiphenol [PMID 34186270]; 7alpha-hydroxycholesterol; Arsenic [PMID 21291286]; Bisphenol B [PMID 34186270]; CGP 52608 [PMID 28238834]; Lactic Acid [PMID 30851411]; N-methyl-4-phenylpyridinium [PMID 24806433]; all-trans-retinoic acid [PMID 23724009]; aminoglutethimide [PMID 26102013]; androstane-3,17-diol; aristolochic acid A [PMID 33212167]; atrazine [PMID 22378314]; benzo[a]pyrene [PMID 27901495]; bisphenol A [PMID 24835553, 25047013, 26982218, 29275510, 30816183, 31675489 and 4 more]; bisphenol F [PMID 34186270]; butyric acid [PMID 34581912]; cadmium atom [PMID 35301059]; cisplatin [PMID 33545341].
HSD17B10 is affected by clozapine [PMID 34122009]; cyclosporin A [PMID 20106945]; diethyl maleate [PMID 33545341]; enzyme inhibitor [PMID 23301498]; genistein [PMID 22228119]; ivermectin [PMID 32959892]; lead(0) [PMID 28903495]; paracetamol [PMID 25704631, 26690555, 29246445]; perfluorooctane-1-sulfonic acid [PMID 27153767]; perfluorooctanoic acid [PMID 26879310]; progesterone; sodium arsenite [PMID 20050688, 29459688, 34032870]; sunitinib [PMID 31533062]; tanespimycin [PMID 31370342]; thapsigargin [PMID 22378314]; tunicamycin [PMID 33545341]; valproic acid [PMID 15901671, 23179753, 29154799].
HSD17B10 is in a complex with ESR1; RORA.